Pathway figure: For Therapeutic Targeting of AKAP Signaling Complexes in Nervous System Disorders
Paper: Potential for Therapeutic Targeting of AKAP Signaling Complexes in Nervous System Disorders. Angela R. Wild, et al. Pharmacol Ther. ;185:99-121. PMC5899024, Figure 4

Caption: A. Gravin forms signaling complexes with β2ARs and PKA. (1) β2AR stimulation of AC and gravin-anchored PKA promotes β2AR phosphorylation; (2) β2ARs switch from Gs to Gi coupling; (3) β2AR Gi coupling activates ERK pathway and promotes synaptic potentiation. Adapted from (). B. Yotiao binds to the GluN1 C-terminal where it regulates NMDAR activity through PKA and PP1 phospho-regulation. Yotiao regulates GABAARs and IP3R1s. AC2 activity is inhibited when anchored to yotiao. C. Top: AKAP15/18α in the hippocampal mossy fiber projection anchors PKA. Pre-synaptic Ca2+ influx activates PKA, promoting pre-synaptic MF-LTP. Bottom: AKAP15/18 binds to LTCCs and NaV1.2, anchoring PKA to enhance and inhibit channel function respectively. D. D-AKAP1 anchors PKA at the outer mitochondrial membrane (OMM). The GTPase Drp1 is inhibited by PKA phosphorylation, leading to mitochondrial elongation. This is opposed by the activity of PP2A associated with the OMM and CaN which is thought to interact with Drp1 and possibly also D-AKAP1.
